N4x-N4y:*-C1b:C8x+C8y-C8x+C8y
KEGG reaction class RC00856 (atom-type changes at the reaction centre, the different atoms and the matched atoms)

Substrate-product pairs:
  Uracil / 3-(Uracil-1-yl)-L-alanine
  Zeatin / Lupinate

Reactions:
  O-Acetyl-L-serine + Uracil <=> 3-(Uracil-1-yl)-L-alanine + Acetate (R03131)
  O-Acetyl-L-serine + Zeatin <=> Lupinate + Acetate (R03133)

Pathways:
  Zeatin biosynthesis (rn00908)
  Biosynthesis of secondary metabolites (rn01110)
